# Oxidized hydrogenase
KEGG compound C22335

[Reactions]
* Formate + Oxidized hydrogenase <=> CO2 + Reduced hydrogenase (R09481, EC 1.17.98.4)

[Comment]
* Generic compound in reaction hierarchy

[Cross-references]
* PubChem: 497619695
